ricinoleic acid
Oryctolagus cuniculus, Comparative Toxicogenomics Database, MeSH C030521

Interactions in context:
- ricinoleic acid inhibits the reaction [IL4 protein results in increased expression of VCAM1 protein] (PMID 7544037)
